A biochemical reaction

## Equation
ATP + 1,2-Diacyl-sn-glycerol <=> ADP + Phosphatidate

## Compounds
  ATP (C00002, C10H16N5O13P3)
  ADP (C00008, C10H15N5O10P2)
  Phosphatidate (C00416, C5H7O8PR2)
  1,2-Diacyl-sn-glycerol (C00641, C5H6O5R2)

## Substrate-product pairs
  ATP / ADP (RC00002)
  Phosphatidate / 1,2-Diacyl-sn-glycerol (RC00017)

## Pathways
  Glycerolipid metabolism (map00561)
  Glycerophospholipid metabolism (map00564)
  Metabolic pathways (map01100)
  Biosynthesis of secondary metabolites (map01110)

Name of this reaction: ATP:1,2-diacylglycerol 3-phosphotransferase
KEGG reaction R02240

## Enzymes
  diacylglycerol kinase (ATP) (EC 2.7.1.107)

## Orthologs
  diacylglycerol kinase (ATP) (dgkA, DGK, K00901): human DGKK, DGKA, DGKB, DGKG, DGKH, DGKQ, DGKZ, DGKE, DGKD, DGKI; Arabidopsis DGK3, DGK5, DGK6, DGK7, DGK1, DGK4, DGK2; E. coli dgkA
  diacylglycerol kinase (ATP) (dagK, K07029)

## Cross-references
  RHEA: 10275
